MNXR200543: reaction in the MetaNetX namespace

Reaction: S-adenosyl-L-homocysteine (MNXM1102167) + (2S)-2-amino-4-[hydroxy(methyl)arsanyl]butanoate (MNXM1560161) + H(+) (MNXM1) + an oxidized thioredoxin (MNXM729078) + H2O (WATER) = S-adenosyl-L-methionine (MNXM1363767) + (2S)-2-amino-4-(dihydroxyarsanyl)butanoate (MNXM1560162) + a reduced thioredoxin (MNXM741335)
Mass and charge balanced.
Compounds:
- S-adenosyl-L-homocysteine (MNXM1102167; chebi:57856), C14H20N6O5S, charge 0, SMILES NC1=NC=NC2=C1N=CN2[C@@H]1O[C@H](CSCC[C@H]([NH3+])C(=O)[O-])[C@@H](O)[C@H]1O
- (2S)-2-amino-4-[hydroxy(methyl)arsanyl]butanoate (MNXM1560161; metacycM:CPD-26663), C5H12AsNO3, charge 0, SMILES C[As](O)CC[C@H]([NH3+])C(=O)[O-]
- H(+) (MNXM1; mnx:PROTON), H, charge 1, SMILES [H+]
- an oxidized thioredoxin (MNXM729078; metacycM:Ox-Thioredoxin), C10H12N4O4S2*4, charge 0, SMILES [*]NC1CSSCC(C([*])=O)NC(=O)C([*])NC(=O)C([*])NC1=O
- H2O (WATER; mnx:WATER), H2O, charge 0, SMILES [H]O[H]
- S-adenosyl-L-methionine (MNXM1363767; chebi:59789), C15H23N6O5S, charge 1, SMILES C[S+](CC[C@H]([NH3+])C(=O)[O-])C[C@H]1O[C@@H](N2C=NC3=C2N=CN=C3N)[C@H](O)[C@@H]1O
- (2S)-2-amino-4-(dihydroxyarsanyl)butanoate (MNXM1560162; metacycM:CPD-26664), C4H10AsNO4, charge 0, SMILES [NH3+][C@@H](CC[As](O)O)C(=O)[O-]
- a reduced thioredoxin (MNXM741335; metacycM:Red-Thioredoxin), C10H14N4O4S2*4, charge 0, SMILES [*]NC(CS)C(=O)NC([*])C(=O)NC([*])C(=O)NC(CS)C([*])=O
EC numbers: 2.1.1

The same reaction in each source database:
- MetaCyc RXN-24112: S-adenosyl-L-methionine + (2S)-2-amino-4-(dihydroxyarsanyl)butanoate + a reduced thioredoxin => S-adenosyl-L-homocysteine + (2S)-2-amino-4-[hydroxy(methyl)arsanyl]butanoate + an oxidized thioredoxin + H2O + H+
